BCL10: innate immunity interactions
Curated in InnateDB. Organism: Homo sapiens.

BCL10 physically associates with BCL3 (physical association). anti bait coimmunoprecipitation, natural killer cell, lymphoma cell line, PMID 20235165
RELA physically associates with the BCL10 promoter (physical association). antisense oligonucleotides, epithelial cell, colonic mucosa, PMID 22579587
RELA physically associates with the BCL10 promoter (physical association). chromatin immunoprecipitation assay, epithelial cell, colonic mucosa, PMID 22579587
RELB physically associates with the BCL10 promoter (physical association). antisense oligonucleotides, epithelial cell, colonic mucosa, PMID 22579587
RELB physically associates with the BCL10 promoter (physical association). chromatin immunoprecipitation assay, epithelial cell, colonic mucosa, PMID 22579587